Organism: Mus musculus
Source: PhosphoSitePlus regulatory sites

Modified sites with a known effect (6):
- T317 phosphorylation: GPGEGVLtLRAKPPP | process: cytoskeletal reorganization | note: spine development | PMID 25456499
- Y497 phosphorylation: YAYSSSMyHRGPHAD | function: phosphorylation | process: carcinogenesis, induced; cell motility, induced; cell growth, induced; cell adhesion, induced | note: enhanced phosphorylation of ERK and FAK, increased cell adhesion and anchorage-dependent colony formation | PMID 28214294
- Y524 phosphorylation: NHQVDRNyDAVKTQP | function: phosphorylation | process: carcinogenesis, induced; cell motility, induced; cell growth, induced; cell adhesion, induced | note: enhanced phosphorylation of ERK and FAK, increased cell adhesion and anchorage-dependent colony formation | PMID 28214294
- Y534 phosphorylation: VKTQPKKyAKSKYDF | function: phosphorylation | process: carcinogenesis, induced; cell motility, induced; cell growth, induced; cell adhesion, induced | note: enhanced phosphorylation of ERK and FAK, increased cell adhesion and anchorage-dependent colony formation | PMID 28214294
- S624 phosphorylation: ADTPSAPsPPPTPAP | function: intracellular localization | process: cytoskeletal reorganization | PMID 19564905
- T628 phosphorylation: SAPSPPPtPAPVPVP | function: intracellular localization | process: cytoskeletal reorganization | PMID 19564905

Protein: Eps8 (EGFR pathway substrate 8)
Protein type: Adaptor/scaffold
UniProt: Q08509
